YES1 (YES proto-oncogene 1, Src family tyrosine kinase)
Homo sapiens, PhosphoSitePlus kinase-substrate dataset

Notation: residue and position, then seven residues on each side, with modifiable residues in lower case

Substrates (16):
- YAP1 (Yes1 associated transcriptional regulator): Y407 sGLsMsSySVPRtPD (in vivo and in vitro); Y391 PFLNsGtyHSRDEst (in vivo and in vitro)
- CDKN1B (cyclin dependent kinase inhibitor 1B): Y89 GsLPEFyyRPPRPPK (in vitro); Y88 kGsLPEFyyRPPRPP (in vitro); Y74 HkPLEGkyEWQEVEk in CDI (in vitro)
- ANXA2 (annexin A2): Y24 HstPPsAyGsVkAyt (in vivo and in vitro)
- CDC37 (cell division cycle 37, HSP90 cochaperone): Y4 ____MVDysVWDHIE in CDC37_N (in vivo and in vitro); Y298 GLDPVEVyEsLPEEL in CDC37_C (in vivo and in vitro)
- NPHS1 (NPHS1 adhesion molecule, nephrin): Y1193 SGAWGPLyDEVQMGP (in vivo)
- ALOX5 (arachidonate 5-lipoxygenase): Y54 ERGAVDSyDVTVDEE in PLAT (in vitro); Y446 RAMKDLtyAsLCFPE in Lipoxygenase (in vitro); Y43 HLLDKPFyNDFERGA in PLAT (in vitro)
- NFE2L2 (NFE2 like bZIP transcription factor 2): Y576 RDEDGkPysPSEYSL (in vivo)
- WWTR1 (WW domain containing transcription regulator 1): Y305 PFLNGGPyHsREQst (in vivo and in vitro)
- GLO1 (glyoxalase I): Y136 GIAVPDVysACkRFE in Glyoxalase (in vivo and in vitro)
- WBP2 (WW domain binding protein 2): Y231 AEAAASAyyNPGNPH (in vivo); Y192 MMDGAMGyVQPPPPP (in vivo)
- PTK2 (protein tyrosine kinase 2): Y925 DRsNDkVyENVtGLV in Focal_AT (in vivo); Y861 PIGNQHIyQPVGKPD (in vivo)
- DPYSL2 (dihydropyrimidinase like 2): Y479 kPFPDFVyKRIKARS (in vivo)
- CDK4 (cyclin dependent kinase 4): Y17 AEIGVGAyGTVYkAR in Pkinase (in vivo and in vitro)
- SOCS1 (suppressor of cytokine signaling 1): Y80 LLDACGFyWGPLSVH in SH2 (in vitro)
- ERBB2 (erb-b2 receptor tyrosine kinase 2): Y877 LDIDEtEyHADGGkV in PK_Tyr_Ser-Thr (in vivo)
- ETS1 (ETS proto-oncogene 1, transcription factor): Y283 sLQRVPsyDsFDsED in Ets1_N_flank (in vivo)
